MNXR151307: Dipicolinate synthase

Reaction: NADH + H(+) + dipicolinate = (S)-2,3-dihydrodipicolinate + NAD(+)
Mass and charge balanced.
Compounds:
- NADH (MNXM10; chebi:57945), C21H27N7O14P2, charge -2, SMILES NC(=O)C1=CN([C@@H]2O[C@H](COP(=O)([O-])OP(=O)([O-])OC[C@H]3O[C@@H](N4C=NC5=C4N=CN=C5N)[C@H](O)[C@@H]3O)[C@@H](O)[C@H]2O)C=CC1
- H(+) (MNXM1; mnx:PROTON), H, charge 1, SMILES [H+]
- dipicolinate (MNXM5133; chebi:36167), C7H3NO4, charge -2, SMILES O=C([O-])C1=CC=CC(C(=O)[O-])=N1
- (S)-2,3-dihydrodipicolinate (MNXM807; chebi:30620), C7H5NO4, charge -2, SMILES O=C([O-])C1=N[C@H](C(=O)[O-])CC=C1
- NAD(+) (MNXM8; chebi:57540), C21H26N7O14P2, charge -1, SMILES NC(=O)C1=CC=C[N+]([C@@H]2O[C@H](COP(=O)([O-])OP(=O)([O-])OC[C@H]3O[C@@H](N4C=NC5=C4N=CN=C5N)[C@H](O)[C@@H]3O)[C@@H](O)[C@H]2O)=C1
EC numbers: 1.3.1

The same reaction in each source database:
- BiGG 26DPAi (Dipicolinate synthase): H+ + Nicotinamide adenine dinucleotide - reduced + Dipicolinate C7H3NO4 = 2,3-Dihydrodipicolinate + Nicotinamide adenine dinucleotide
- Rhea 32179: (S)-2,3-dihydrodipicolinate + NAD(+) = dipicolinate + NADH + H(+)
- ModelSEED rxn10061 (dipicolinate synthase; Dipicolinate synthase; RXN-5041.c): NAD + Dihydrodipicolinate = NADH + H+ + Dipicolinate
